Reaction: 1-18:1(9Z)-2-lysophosphatidylcholine (MNXM1091652) + (5Z,8Z,11Z,14Z,17Z)-eicosapentaenoyl-CoA (MNXM1105681) = Phosphatidylcholine(18:1(9Z)/20:5(5Z,8Z,11Z,14Z,17Z)) (MNXM1093773) + CoA (MNXM727276)
Not balanced or not checked.
Compounds:
- 1-18:1(9Z)-2-lysophosphatidylcholine (MNXM1091652; biggM:1agpc181)
- (5Z,8Z,11Z,14Z,17Z)-eicosapentaenoyl-CoA (MNXM1105681; chebi:73862), C41H60N7O17P3S, charge -4, SMILES CC/C=C\C/C=C\C/C=C\C/C=C\C/C=C\CCCC(=O)SCCNC(=O)CCNC(=O)[C@H](O)C(C)(C)COP(=O)([O-])OP(=O)([O-])OC[C@H]1O[C@@H](N2C=NC3=C2N=CN=C3N)[C@H](O)[C@@H]1OP(=O)([O-])[O-]
- Phosphatidylcholine(18:1(9Z)/20:5(5Z,8Z,11Z,14Z,17Z)) (MNXM1093773; biggM:pc1819Z205n3)
- CoA (MNXM727276; chebi:57287), C21H32N7O16P3S, charge -4, SMILES CC(C)(COP(=O)([O-])OP(=O)([O-])OC[C@H]1O[C@@H](N2C=NC3=C2N=CN=C3N)[C@H](O)[C@@H]1OP(=O)([O-])[O-])[C@@H](O)C(=O)NCCC(=O)NCCS

The same reaction in each source database:
- BiGG: Coenzyme A + Phosphatidylcholine(18:1(9Z)/20:5(5Z,8Z,11Z,14Z,17Z)) = Timnodonyl coenzyme A + 1-18:1(9Z)-2-lysophosphatidylcholine

Names: 2-lysophosphatidylcholine O-acyl transferase (18:1(9Z)/20:5(5Z,8Z,11Z,14Z,17Z))

Source identifiers: BiGG LPCAT_OLE_EPA_sn2_c
MetaNetX MNXR159304
